Candidate Homo sapiens genes, from OCR of the figure and alias matching: TKT, PAEP

Caption: Under normal cell metabolism G6P entering the oxidative pentose phosphate pathway (PPP) is converted to ribose 5-phosphate (R5P) and xylulose 5-phsophate (X5P). Both can be further metabolized through the non-oxidative pathway to ultimately form fructose 6-phosphate (F6P) and glyceraldehyde 3-phosphate (G3P) that re-enters the glycolytic pathway to continue catabolism for ATP production. In cancer, reduced activity of M2-PK leads to an excess of F6P and G3P that can be shunted back into the non-oxidative pathway for anabolism. Mediated through transaldolase (TA) and the TPP-dependent enzyme TKT, F6P and G3P are converted to R5P for biosynthesis of nucleotides.
Paper: Linking vitamin B1 with cancer cell metabolism. Jason A Zastre, et al. Cancer Metab. 2013;1:16-16. PMC4178204, F3
Pathway figure: Under normal cell metabolism G6P entering the oxidative pentose phosphate pathway (PPP) is converted to ribose 5-phosphate (R5P) and xylulose 5-phsophate (X5P)
